L-rhamnose degradation in Yersinia pseudotuberculosis serotype I (strain IP32953)

Class: Carbohydrate degradation

Sub-pathway: glycerone phosphate from L-rhamnose
Step 1 of 3: L-rhamnose isomerase, gene rhaA (YPTB0384), UniProt Q66FF4, EC 5.3.1.14
  L-rhamnopyranose = L-rhamnulose [RHEA:23160]
  Cofactors: Mn(2+)
  Location: Cytoplasm
  Evidence for the pathway: by sequence model
Step 2 of 3: Rhamnulokinase, gene rhaB (YPTB0385), UniProt Q66FF3, EC 2.7.1.5
  L-rhamnulose + ATP = L-rhamnulose 1-phosphate + ADP + H(+) [RHEA:20117]
  Cofactors: Mg(2+)
  Evidence for the pathway: by sequence model
Step 3 of 3: Rhamnulose-1-phosphate aldolase, gene rhaD (YPTB0383), UniProt Q66FF5, EC 4.1.2.19
  L-rhamnulose 1-phosphate = (S)-lactaldehyde + dihydroxyacetone phosphate [RHEA:19689]
  Cofactors: Zn(2+)
  Location: Cytoplasm
  Evidence for the pathway: by sequence model
